Organism: Homo sapiens
Category: Drug Action

Compounds and other labels in the diagram:
Pemetrexed

Pathway: Pemetrexed Drug Metabolism Action Pathway (PW144755)